Organism: Homo sapiens

Regulation collected from pathway and interaction resources:
MAP3K14 (Mitogen-activated protein kinase kinase kinase 14) acts on [this gene product] [PhosphoPoint, SPIKE; PMID 14743216, 17145710]
Signalling regulators without a cited paper, each activates [this gene product]: EIF1, EIF1AX, EIF2S2, EIF5, EIF5B, EIF6, RPS6KB1 [Wang]
MYC (Myc proto-oncogene protein) induces transcription of [this gene product] [ENCODE-proximal, IntAct, TFactS, DoRothEA confidence A; PMID 11085504, 14519204]
Binding partners, no direction known: DDX39B [HPRD, SPIKE; PMID 14667819, 17145710]; ELF5 [HPRD, SPIKE; PMID 16189514, 16713569]; EWSR1 [HPRD, SPIKE; PMID 16189514, 16713569]; RPS11 [HINT, Wang; PMID 23636399, 25901680, 25957688, 26155016, 27665925, 28723557, 28732596, 29143818, 29401259, 29875412, 31080011, 31160784, 32268098, 32680882, 32687489, 32744497, 32883864, 32908316, 32995777, 33009412, 33208940, 33289941, 33908345, 34516797, 35271311, 35489072, 35732735, 36259929, 36321656, 36951107, 37020024, 37733586, 37802027, 37992713, 38227611, 38287194, 38641729]; RPS13 [HINT, Wang; PMID 23636399, 25901680, 25957688, 26155016, 27665925, 28723557, 28732596, 29143818, 29401259, 29875412, 31080011, 31160784, 32268098, 32680882, 32687489, 32744497, 32883864, 32908316, 32995777, 33009412, 33208940, 33289941, 33908345, 34516797, 35489072, 35732735, 36259929, 36321656, 36951107, 37020024, 37733586, 37802027, 37992713, 38227611, 38287194, 38641729]; RPS2 [HINT, Wang; PMID 23636399, 25901680, 25957688, 26155016, 27665925, 28723557, 28732596, 29143818, 29875412, 31080011, 31160784, 32268098, 32680882, 32687489, 32744497, 32883864, 32908316, 32995777, 33009412, 33208940, 33289941, 33908345, 35489072, 35732735, 36259929, 36321656, 36951107, 37020024, 37733586, 37802027, 37992713, 38227611, 38287194, 38641729]; RPS21 [HINT, Wang; PMID 23636399, 25901680, 25957688, 26155016, 27665925, 28723557, 28732596, 29143818, 29875412, 31080011, 31160784, 32268098, 32680882, 32687489, 32744497, 32883864, 32908316, 32995777, 33009412, 33208940, 33289941, 33908345, 35489072, 35732735, 36259929, 36321656, 36951107, 37020024, 37733586, 37802027, 37992713, 38227611, 38287194, 38641729]; RPS23 [HINT, Wang; PMID 23636399, 25901680, 25957688, 26155016, 27665925, 28723557, 28732596, 29143818, 29401259, 29875412, 31080011, 31160784, 32268098, 32680882, 32687489, 32744497, 32883864, 32908316, 32995777, 33009412, 33208940, 33289941, 33908345, 34516797, 35489072, 35732735, 36259929, 36321656, 36951107, 37733586, 37802027, 37992713, 38227611, 38287194, 38641729]; RPS27 [HINT, Wang; PMID 23636399, 25901680, 25957688, 26155016, 27665925, 28723557, 28732596, 29143818, 29401259, 29875412, 31080011, 31160784, 32268098, 32680882, 32687489, 32744497, 32883864, 32908316, 32995777, 33009412, 33208940, 33289941, 33908345, 34516797, 35489072, 35732735, 36259929, 36321656, 36951107, 37020024, 37733586, 37802027, 37992713, 38227611, 38287194, 38641729]; RPS7 [HINT, Wang; PMID 23636399, 25901680, 25957688, 26155016, 27665925, 28723557, 28732596, 29143818, 29401259, 29875412, 31080011, 31160784, 32268098, 32680882, 32687489, 32744497, 32883864, 32908316, 32995777, 33009412, 33208940, 33289941, 33908345, 34516797, 35489072, 35732735, 36259929, 36321656, 36951107, 37020024, 37733586, 37802027, 37992713, 38227611, 38287194, 38641729]; RPS9 [HINT, Wang; PMID 23636399, 25901680, 25957688, 26155016, 27665925, 28723557, 28732596, 29143818, 29401259, 29875412, 31080011, 31160784, 32268098, 32680882, 32687489, 32744497, 32883864, 32908316, 32995777, 33009412, 33208940, 33289941, 33908345, 35489072, 35732735, 36259929, 36321656, 36951107, 37020024, 37733586, 37802027, 37992713, 38227611, 38287194, 38641729]; RPSA [HINT, Wang; PMID 25957688, 31160784]

Intercellular roles and location: ecm, intracellular

Target: RPS15A
Identifier: P62244
Protein name: Small ribosomal subunit protein uS8